# yybF

Organism: Bacillus subtilis 168
Source: DBTBS 4.1

Genes
Genes Synonyms Direction Genome position Function COG ID
yybF
- 4179163..4180377 COG2814G

Operon evidence: Northern blotting; upstream and downstream gene are on the opposite strand
Reference: BSORF

Promoters

No Data

Terminator

Terminator sequence Absolute position Position from stop codon Free energy [kcal/mol] Downstream of
AAAAAGGACCGTTAGCGGGTCCTTTTTTATTTCCAAT
     >>>>>       <<<<<
4179135..4179151
12..28
-8.8
yybF
